Pathway figure: Mitochondrial ammonia metabolic disorder triggers mitochondrial damage and cellular senescence via the cGAS-STING pathway
Paper: The cGAS-STING pathway in senescence and aging-related diseases: mechanisms and therapeutic opportunities. Shiqing Tan, et al. Cell Commun Signal. 2026;24(NA). PMC13170000, F4
Possible Homo sapiens genes, matched automatically to the figure's text: AGTR2, PGR-AS1, CD8A, CD8B, BAX, STING1, BAK1, FGF2, FGF13, IL1A, CXCL8

Caption: Mitochondrial ammonia metabolic disorder triggers mitochondrial damage and cellular senescence via the cGAS-STING pathway. In terminal CD8 + effector T cells (Teff), ammonia generated from mitochondrial glutamine (Gln) catabolism is transported to lysosomes for storage. However, excessive accumulation elevates lysosomal pH, leading to ammonia retention within mitochondria and causing severe damage. Such damaged mitochondria cannot be cleared via mitophagy, ultimately resulting in ammonia-induced cell death. We speculate that these impaired mitochondria undergo mitochondrial outer membrane permeabilization (MOMP) due to BAX/BAK oligomerization, forming large pores that hinder mitophagy clearance while promoting mtDNA release into the cytoplasm. The accumulated mtDNA persistently activates the cGAS-STING pathway, inducing the secretion of SASP factors such as IL-1α, IL-8, and FGF2, thereby promoting paracrine senescence. Similar mechanisms are observed in other cell types: in neurons, ammonia exposure triggers mitochondrial ROS bursts, leading to mitochondrial dysfunction; in alveolar type II epithelial cells (ATII), ammonia induces oxidative stress, causing chromatin condensation, nuclear fragmentation, and DNA oxidative damage. These processes may lead to the leakage of mtDNA from damaged mitochondria and dsDNA from the nucleus, further activating the cGAS-STING pathway to trigger inflammatory responses and accelerate cellular senescence
